References for The Sorting Nexin27 (SNX27)-Retromer Assembly Apparatus (RetromerAA) Family (TC 9.A.3)

Abdul-Rahman, T., S. Ghosh, J.B. Kalmanovich, A.W. Awuah, M. Zivcevska, S. Khalifa, E.E. Bassey, N.A. Ali, M.M.D.S. Ferreira, T.P. Umar, N. Garg, V.N. Nweze, V.S.S. Inturu, M.M. Abdelwahab, S. Kurian, A. Alexiou, M. Alfaleh, T.M.A. Alqurashi, and G.M. Ashraf. (2024). The role of membrane trafficking and retromer complex in Parkinson''s and Alzheimer''s disease. J. Neurosci. Res 102: e25261.
Chandra, M., A.K. Kendall, and L.P. Jackson. (2021). Toward Understanding the Molecular Role of SNX27/Retromer in Human Health and Disease. Front Cell Dev Biol 9: 642378.
Chen, K.E., M.D. Healy, and B.M. Collins. (2019). Towards a molecular understanding of endosomal trafficking by Retromer and Retriever. Traffic. [Epub: Ahead of Print]
Chen, X., E. Tsika, N. Levine, and D.J. Moore. (2023). VPS35 and α-Synuclein fail to interact to modulate neurodegeneration in rodent models of Parkinson''s disease. Mol Neurodegener 18: 51.
Del Puerto, A., J. Pose-Utrilla, A. Simón-García, C. López-Menéndez, A.J. Jiménez, E. Porlan, L.S.M. Pajuelo, G. Cano-García, B. Martí-Prado, &.#.1.9.3.;. Sebastián-Serrano, M.P. Sánchez-Carralero, F. Cesca, G. Schiavo, I. Ferrer, I. Fariñas, M.R. Campanero, and T. Iglesias. (2021). Kidins220 deficiency causes ventriculomegaly via SNX27-retromer-dependent AQP4 degradation. Mol Psychiatry. [Epub: Ahead of Print]
Gallon, M. and P.J. Cullen. (2015). Retromer and sorting nexins in endosomal sorting. Biochem Soc Trans 43: 33-47.
Gopaldass, N., K.E. Chen, B. Collins, and A. Mayer. (2024). Assembly and fission of tubular carriers mediating protein sorting in endosomes. Nat Rev Mol. Cell Biol. 25: 765-783.
Healy, M.D., K.E. McNally, R. Butkovič, M. Chilton, K. Kato, J. Sacharz, C. McConville, E.R.R. Moody, S. Shaw, V.J. Planelles-Herrero, S.K.N. Yadav, J. Ross, U. Borucu, C.S. Palmer, K.E. Chen, T.I. Croll, R.J. Hall, N.J. Caruana, R. Ghai, T.H.D. Nguyen, K.J. Heesom, S. Saitoh, I. Berger, C. Schaffitzel, T.A. Williams, D.A. Stroud, E. Derivery, B.M. Collins, and P.J. Cullen. (2023). Structure of the endosomal Commander complex linked to Ritscher-Schinzel syndrome. Cell 186: 2219-2237.e29.
Kovtun, O., N. Leneva, Y.S. Bykov, N. Ariotti, R.D. Teasdale, M. Schaffer, B.D. Engel, D.J. Owen, J.A.G. Briggs, and B.M. Collins. (2018). Structure of the membrane-assembled retromer coat determined by cryo-electron tomography. Nature 561: 561-564.
Kvainickas, A., A.J. Orgaz, H. Nägele, B. Diedrich, K.J. Heesom, J. Dengjel, P.J. Cullen, and F. Steinberg. (2016). Retromer/WASH dependent sorting of nutrient transporters requires a multivalent interaction network with ANKRD50. J Cell Sci. [Epub: Ahead of Print]
McNally, K.E. and P.J. Cullen. (2018). Endosomal Retrieval of Cargo: Retromer Is Not Alone. Trends Cell Biol. [Epub: Ahead of Print]
Priya, A. and S. Datta. (2022). Monitoring Endosomal Cargo Retrieval to the Trans-Golgi Network by Microscopic and Biochemical Approaches. Methods Mol Biol 2473: 213-236.
Rowlands, J. and D.J. Moore. (2024). VPS35 and retromer dysfunction in Parkinson's disease. Philos Trans R Soc Lond B Biol Sci 379: 20220384.
Shinde, S.R. and S. Maddika. (2017). PTEN Regulates Glucose Transporter Recycling by Impairing SNX27 Retromer Assembly. Cell Rep 21: 1655-1666.
Steinberg, F., M. Gallon, M. Winfield, E.C. Thomas, A.J. Bell, K.J. Heesom, J.M. Tavaré, and P.J. Cullen. (2013). A global analysis of SNX27-retromer assembly and cargo specificity reveals a function in glucose and metal ion transport. Nat. Cell Biol. 15: 461-471.
Venugopal, K., S. Chehade, E. Werkmeister, N. Barois, J. Periz, F. Lafont, I. Tardieux, J. Khalife, G. Langsley, M. Meissner, and S. Marion. (2020). Rab11A regulates dense granule transport and secretion during Toxoplasma gondii invasion of host cells and parasite replication. PLoS Pathog 16: e1008106.